Relations of Homo sapiens HEMK1 in Comparative Toxicogenomics Database, through Pathway Commons

HEMK1 is affected by (-)-epigallocatechin 3-gallate [PMID 22079256]; PhIP [PMID 20816883]; Vitamin E [PMID 19244175]; aflatoxin B1 [PMID 21641981]; benzo[a]pyrene [PMID 27901495]; butanal [PMID 26079696]; cisplatin [PMID 27392435]; cobalt dichloride [PMID 19376846]; cyclosporin A [PMID 27989131]; diazinon [PMID 22964155]; diuron [PMID 35967413]; hydrogen peroxide [PMID 18951874]; lead(0) [PMID 19921347]; pentanal [PMID 26079696]; potassium chromate [PMID 22079256]; sodium arsenite [PMID 29301061]; sunitinib [PMID 31533062]; theophylline [PMID 18951874]; urethane [PMID 28818685]; valproic acid [PMID 29154799].